A drug

Properties
Formula: C17H18Cl2N2O5S. K
Exact mass: 470.9951
Mol weight: 472.40

Efficacy
Antibacterial, Cell wall biosynthesis inhibitor

Targets
penicillin binding protein

Pathways of the targets
Peptidoglycan biosynthesis (ko00550)

Interactions
Drug interaction

Class
Antibacterial
DG01710  beta-Lactam antibiotic
DG01713  Penicillin skeleton group
DG01480  Penicillin
DG01778  beta-Lactamase sensitive penicillin

The drug described above: Clometocillin potassium
KEGG drug D07735
Also called: Rixapen (TN)

Classification
Anatomical Therapeutic Chemical (ATC) classification > J ANTIINFECTIVES FOR SYSTEMIC USE > J01 ANTIBACTERIALS FOR SYSTEMIC USE > J01C BETA-LACTAM ANTIBACTERIALS, PENICILLINS > J01CE Beta-lactamase sensitive penicillins > J01CE07 Clometocillin
Drug groups > Antibacterial > DG01710  beta-Lactam antibiotic > DG01713  Penicillin skeleton group > DG01480  Penicillin > DG00539  Clometocillin
Drug groups > Antibacterial > DG01778  beta-Lactamase sensitive penicillin > DG00539  Clometocillin
Antimicrobials > Antibacterials > Cell wall biosynthesis inhibitor, beta-lactam > beta-Lactamase sensitive penicillin

Comment
ATC code: J01CE07
Chemical structure group: DG00539

Cross-references
PubChem: 51092031
LigandBox: D07735
